Reaction: H(+) (MNXM1) [side 1] + ADP (MNXM40333) [side 1] + isopropyl beta-D-galactopyranoside (MNXM58151) [side 1] + phosphate (MNXM9) [side 1] = ATP (MNXM3) [side 1] + isopropyl beta-D-galactopyranoside (MNXM58151) [side 2] + H2O (WATER) [side 1]
Mass and charge balanced. Transport between compartments.

The same reaction in each source database:
- ModelSEED: H2O [inside] + ATP [inside] + beta-D-galactopyranoside, 1-methylethyl [outside] = ADP [inside] + Phosphate [inside] + H+ [inside] + beta-D-galactopyranoside, 1-methylethyl [inside]

Names: monosaccharide-transporting ATPase; 3.6.3.17-RXN.ce.metaexp.CPD0-1293_CPD0-1293; ATP phosphohydrolase (monosaccharide-importing)
EC numbers: 3.6.3.17 (Transferred entry: 7.5.2.8)
Source identifiers: ModelSEED rxn18440
MetaNetX MNXR174762
